Organism: Homo sapiens
Source: miRTarBase
Content: experimentally tested microRNA to target interactions; genes are those of the organism named

Weak evidence from HITS-CLIP, PMID 19536157 (3):
- BLOC1S6 (biogenesis of lysosomal organelles complex 1 subunit 6)
- DCC (DCC netrin 1 receptor)
- TRUB2 (TruB pseudouridine synthase family member 2)

Weak evidence from HITS-CLIP, PMID 21572407 (1):
EXOC2

Weak evidence from HITS-CLIP, PMID 23313552 (5):
BCAR1, CACUL1, MAST3, SLC30A5, TK1

Weak evidence from HITS-CLIP, PMID 23824327 (22):
VPS52, DUOX2, ABCB5, PRKX, SLC6A6, KIAA1549L, PAFAH1B1, NPTX1, SPINT3, SLC4A1, TTPAL, RAB9B, CRISPLD2, PLXNC1, CCN6, ZNF225, KLHL28, KLHL25, CREB5, PDGFRA, CLIC5, ABI2

Weak evidence from HITS-CLIP, PMID 27418678 (2):
TFCP2, NCOA1

Weak evidence from HITS-CLIP, PMID 28735896 (1):
SLBP

Weak evidence from PAR-CLIP, PMID 20371350 (10):
USP15 ARK2N NRBF2 FZD1 TUBB2A DFFA YTHDF1 REST L2HGDH PEG10

Weak evidence from PAR-CLIP, PMID 21572407 (8):
ZBTB10, BTF3L4, PPP1R3B, UBE2D2, EPB41L4B, FOXP1, RAG1, MCRIP2

Weak evidence from PAR-CLIP, PMID 22012620 (11):
- PTPN14 (protein tyrosine phosphatase non-receptor type 14)
- THBS2 (thrombospondin 2)
- BRI3BP (BRI3 binding protein)
- PRPF40A (pre-mRNA processing factor 40A)
- PLGRKT (plasminogen receptor with a C-terminal lysine)
- SAR1B (secretion associated Ras related GTPase 1B)
- TANGO2 (transport and golgi organization 2 homolog)
- FRK (fyn related Src family tyrosine kinase)
- ANKRD49 (ankyrin repeat domain 49)
- ABCC4 (ATP binding cassette subfamily C member 4 (PEL blood group))
- POU5F1B (POU class 5 homeobox 1B)

Weak evidence from PAR-CLIP, PMID 22100165 (3):
ECHDC3, TOM1L2, ZIC4

Weak evidence from PAR-CLIP, PMID 22291592 (2):
- TECPR1 (tectonin beta-propeller repeat containing 1)
- HNRNPA3 (heterogeneous nuclear ribonucleoprotein A3)

Weak evidence from PAR-CLIP, PMID 23446348 (10):
ARPP19, BCL2L11, CDK6, COPS8, ODF2L, RNF11, SCD, TOR1B, TTF2, ZNF121

Weak evidence from PAR-CLIP, PMID 23592263 (11):
- ANKRD46 (ankyrin repeat domain 46)
- ARL5C (ARF like GTPase 5C)
- CIAPIN1 (cytokine induced apoptosis inhibitor 1)
- CREBL2 (cAMP responsive element binding protein like 2)
- DNAJB4 (DnaJ heat shock protein family (Hsp40) member B4)
- ESF1 (ESF1 nucleolar pre-rRNA processing protein)
- NUS1 (NUS1 dehydrodolichyl diphosphate synthase subunit)
- PDIA6 (protein disulfide isomerase family A member 6)
- PTEN (phosphatase and tensin homolog)
- TSPAN1 (tetraspanin 1)
- YRDC (yrdC N6-threonylcarbamoyltransferase domain containing)

Weak evidence from PAR-CLIP, PMID 24398324 (1):
GRB2

Weak evidence from PAR-CLIP, PMID 26701625 (5):
GPRC5A H3-3B HSPA8 MON2 TMED7-TICAM2

Weak evidence from PAR-CLIP, PMID 27292025 (6):
- COX8A (cytochrome c oxidase subunit 8A)
- PRPF38B (pre-mRNA processing factor 38B)
- GIPC1 (GIPC PDZ domain containing family member 1)
- PHIP (PHIP subunit of CUL4-Ring ligase complex)
- NUCLEOLIN (nucleolin multifunctional protein)
- INTS13 (integrator complex subunit 13)

microRNA: hsa-miR-7853-5p
